Enzyme: choriolysin H
EC 3.4.24.67
Class: Hydrolases > Acting on peptide bonds (peptidases) > Metalloendopeptidases
Also called: teleost hatching enzyme (component); high choriolytic enzyme (HCE)

[Reaction]
- Hydrolysis of the inner layer of fish egg envelope. Also hydrolysis of casein and small molecule substrates such as succinyl-Leu-Leu-Val-Tyr!7-(4-methyl)coumarylamide

[Comment]
- Known from the teleost fish Oryzias latipes (medaka). Efficient dissolution of the egg membrane requires concerted action with choriolysin L. A 25.5 kDa peptidase in family M12 (astacin family)

[Orthologs]
- choriolysin H (HCE, K18543)

[History]
- EC 3.4.24.67 created 1995

[References]
- Yamagami K. Isolation of a choriolytic enzyme (hatching enzyme) of the teleost, Oryzias latipes. Dev Biol 29:343-8 (1972) PMID:4652273
- Yasumasu S et al. Purification and partial characterization of high choriolytic enzyme (HCE), a component of the hatching enzyme of the teleost, Oryzias latipes. J Biochem (Tokyo) 105:204-11 (1989) PMID:2656664
- Yasumasu S et al. A unique proteolytic action of HCE, a constituent protease of a fish hatching enzyme: tight binding to its natural substrate, egg envelope. Biochem Biophys Res Commun 162:58-63 (1989) PMID:2751672
- Yasumasu S et al. Isolation of cDNAs for LCE and HCE, two constituent proteases of the hatching enzyme of Oryzias latipes, and concurrent expression of their mRNAs during development. Dev Biol 153:250-8 (1992) PMID:1397682
- Lee KS et al. HCE, a constituent of the hatching enzymes of Oryzias latipes embryos, releases unique proline-rich polypeptides from its natural substrate, the hardened chorion. FEBS Lett 339:281-4 (1994) PMID:8112467
